Agents to target macrophages in CTD-ILD
The Role of Macrophages in Connective Tissue Disease-Associated Interstitial Lung Disease: Focusing on Molecular Mechanisms and Potential Treatment Strategies. Chia-Chun Tseng, et al. Int J Mol Sci. 2023 Aug;24(15). PMC10419312, F3

Potential agents to target macrophages in CTD-ILD. The figure depicts potential strategies to target macrophages in the context of CTD-ILD according to the literature. (1) ABT-199 inhibits Bcl-2. As a result, ABT-199 augments caspase-3 activity and enhances macrophage apoptosis, counteracting lung fibrosis. (2) Anti-IL-33 blocks IL-33 action on ST2 and thereby downregulates IL-13 and TGF-β1 production, which decreases collagen synthesis by fibroblasts. (3) Clevudine, as an inhibitor of the PI3K/Akt signaling pathway, prevents M2 polarization and the subsequent fibrotic response of the lungs. (4) By inhibiting Cu,Zn-SOD-mediated H2O2 generation, leflunomide downregulates Jmjd3 expression, lowers M2 polarization, and diminishes lung fibrosis. (5) GW4869, which eliminates the secretion of AT1R-carrying exosomes from macrophages, decreases collagen synthesis in fibroblasts and ameliorates lung fibrosis. (6) IL-10 curbs TGF-β production in macrophages and prevents collagen deposition by fibroblasts. (7) Methyl palmitate blocks IκBα phosphorylation, reducing TNF-α and boosting IL-10 expression in macrophages, which inhibit lung inflammation and fibrosis. (8) After binding to GRP78, microcystin-LR interferes with UPR signaling, subsequently preventing M2 macrophage polarization and leading to attenuated lung fibrosis. (9) Niclosamide interferes with S100A4 production by macrophages, which ameliorates collagen production by fibroblasts. These changes culminate in reducing the fibrosis of the lungs. (10) Nintedanib limits M2 differentiation by blocking CSF1R and consequently improves fibrosis in a CTD-ILD model. (11) Pirfenidone acts on macrophages to block M2 polarization and, as a result, suppresses fibroblast proliferation and restricts lung fibrosis. (12) The β-catenin pathway inhibitor PRI-724, which blocks β-catenin signaling, lowers TGF-β production in macrophages and contributes to mitigated collagen production by fibroblasts. (13) rhPTX-2 prevents M2 differentiation and avoids PF deterioration. (14) Schisandra reduces TGF-β and downstream Smad3/Smad4 while stimulating Smad7 production. These signaling events disrupt M2 polarization and thereby improving lung fibrosis. (15) Ruxolitinib and (16) Tacrolimus, by inhibiting JAK/STAT signaling, suppress M2 polarizations and hence improve lung fibrosis in an animal model. Red arrow—increase; blue arrow—decrease; cross symbol—block; dashed line—act on

Text mining of the figure suggests these Homo sapiens genes: IL33, ST2, SMAD3, SMAD4, SMAD7, CTNNB1, S100A4
